# RELA (RELA proto-oncogene, NF-kB subunit) (part 1 of 7)

Organism: Homo sapiens
Source: CollecTRI2
Regulator class: DNA-binding transcription factor
Content: signed links from curated resources and from text mining of abstracts (ExTRI2); counts in brackets are statements of an increase or a decrease

Activated targets (1807):
- SCNN1A (sodium channel epithelial 1 subunit alpha): ExTRI2 (2 up, 0 down); PMID 26385798
- RPS6KA4: ExTRI2 (2 up, 0 down); PMID 23599020
- CXCL3: ExTRI2, CytReg, DoRothEA_A (113 up, 4 down); PMID 15722553, 33609307, 11259370, 15132979, 14597166, 22144489, 18199646, 29643149 and 93 more
- PECAM1 (platelet and endothelial cell adhesion molecule 1): ExTRI2, TFactS (7 up, 3 down); PMID 18393821, 10640752, 16565384, 32724121, 21378024, 24522113, 11891271, 26667450 and 5 more
- MUC1: ExTRI2, NTNU Curated (5 up, 1 down); PMID 19706766, 12210742, 20962044, 38036963, 28901525, 25331202, 29807357, 36516884
- XRCC6: ExTRI2 (6 up, 0 down); PMID 12324457, 17031478, 31473257, 21908405
- ATL1: ExTRI2; PMID 26940740
- IKBKB: ExTRI2 (22 up, 2 down); PMID 19728335, 23784082, 28815582, 26859364, 19202066, 34702815, 29758494, 35772362 and 25 more
- MIR640 (microRNA 640): ExTRI2; PMID 31343104
- NEURL3: ExTRI2; PMID 35792897
- CLDN3: ExTRI2; PMID 33439776
- ZC3H12A: ExTRI2 (3 up, 0 down); PMID 28377026, 19747262, 24270572, 26399696
- C5AR1 (complement C5a receptor 1): ExTRI2 (2 up, 0 down); PMID 33197304, 37323177
- HSPA9: ExTRI2 (2 up, 0 down); PMID 20375080, 22706169
- CXCL8: ExTRI2, HTRI, TRRUST, TFactS, GOA, CytReg, NTNU Curated, DoRothEA_A (1511 up, 67 down); PMID 16455661, 16818736, 7876168, 10506755, 10530453, 11297551, 11564889, 12058956 and 1376 more
- ACKR3 (atypical chemokine receptor 3): ExTRI2 (6 up, 0 down); PMID 23352615, 24325913, 19623653, 20887389, 35165253
- LINC01605: ExTRI2; PMID 35373703
- RNF126: ExTRI2; PMID 36563124
- SLC22A4: ExTRI2; PMID 17142562
- CCL28 (C-C motif chemokine ligand 28): ExTRI2 (6 up, 0 down); PMID 15246961, 16581045, 31557129, 16290206, 16433680
- MIR301A: ExTRI2 (2 up, 0 down); PMID 24035358, 26384137, 21113131
- MIR301B: ExTRI2 (2 up, 0 down); PMID 27670114
- CCL16: ExTRI2 (2 up, 0 down); PMID 28598999, 32319559
- PRMT1: ExTRI2; PMID 14557285, 26911452
- BCL2L15: ExTRI2; PMID 23103562
- IL11: ExTRI2 (4 up, 0 down); PMID 31299894, 27216153, 35692861, 18093851, 19913506, 12034042, 16143135, 33349663 and 2 more
- FKBP5: ExTRI2 (2 up, 0 down); PMID 24500711, 31113877
- LAMB3: ExTRI2 (2 up, 0 down); PMID 37454278
- SLC25A6: ExTRI2; PMID 16930576
- PFKM: ExTRI2; PMID 32156725
- STAT2 (signal transducer and activator of transcription 2): ExTRI2 (2 up, 0 down); PMID 18981150
- CCR7: ExTRI2, TRRUST (29 up, 0 down); PMID 11830455, 19164127, 22158872, 12676792, 12208876, 17337767, 15226448, 21071608 and 17 more
- DNMT3B: ExTRI2 (3 up, 0 down); PMID 27223069, 36602596, 27212035
- HSD17B4: ExTRI2 (4 up, 0 down); PMID 25448063
- ABCB4: ExTRI2 (3 up, 0 down); PMID 24948812, 11960367, 20051532
- ACE2: ExTRI2 (6 up, 3 down); PMID 34171382, 32913304, 33747178, 34867400, 35817244, 32463098
- CD46: ExTRI2 (4 up, 0 down); PMID 22293503, 14512080, 23647513
- TNIP3 (TNFAIP3 interacting protein 3): ExTRI2, TRRUST (4 up, 0 down); PMID 18081698, 19464428, 25302363
- MIR125B1: ExTRI2; PMID 20144951, 19997496
- TEC: NTNU Curated; PMID 19843184
- NAB2: ExTRI2; PMID 23287717
- ACAT1: ExTRI2 (4 up, 0 down); PMID 27004848, 19189937, 25522268
- TLR9: ExTRI2, TRRUST, NTNU Curated (18 up, 9 down); PMID 25194054, 15294971, 31966819, 20980631, 11972630, 15790521, 28288138, 26339055 and 12 more
- ARHGEF26: ExTRI2; PMID 26764186
- SLC7A1 (solute carrier family 7 member 1): ExTRI2; PMID 19485892
- PYY: ExTRI2; PMID 27405092
- ITGB5: ExTRI2; PMID 30445996
- TNFRSF10C: ExTRI2 (4 up, 0 down); PMID 11350953, 35226068, 12885939, 25808868
- LINC01410: ExTRI2; PMID 29483646
- MAFF: ExTRI2; PMID 33980595
- SAA3P: ExTRI2, NTNU Curated (5 up, 0 down); PMID 14749357, 7959007
- CYP1B1 (cytochrome P450 family 1 subfamily B member 1): ExTRI2 (5 up, 0 down); PMID 18396263, 29232759, 32260461, 35217024
- CTSB: ExTRI2, TRRUST, TFactS, DoRothEA_A (4 up, 0 down); PMID 15102937, 18598236, 29463776
- IGFBP2: ExTRI2 (5 up, 0 down); PMID 9990287, 22869145
- INHBB: ExTRI2; PMID 37858201
- PLK1: ExTRI2, NTNU Curated (4 up, 0 down); PMID 21610149, 37598171
- POMC: ExTRI2 (15 up, 4 down); PMID 14711817, 18715881, 19923853, 23370526, 16921546, 27090011, 20097762, 18329177 and 2 more
- REL: ExTRI2, TFactS (8 up, 2 down); PMID 21734074, 7935451, 11907233, 8241021, 25472883, 27649781, 29464041, 18334025 and 2 more
- CYBA (cytochrome b-245 alpha chain): ExTRI2, GEREDB (5 up, 1 down); PMID 18158642, 18523147, 26108185, 26297216, 33675999, 24352801
- CXCL6: ExTRI2 (5 up, 0 down); PMID 22844121, 24010952, 19053978, 36624683
- G0S2: ExTRI2, HTRI; PMID 18226221, 19706769
- BRCA2: ExTRI2, HTRI, TRRUST, TFactS, DoRothEA_A (7 up, 0 down); PMID 10961992, 34952473, 10760591, 18990703
- WNT7B: ExTRI2 (2 up, 0 down); PMID 22677559, 22328140
- SLC8A1: ExTRI2 (5 up, 0 down); PMID 28813704, 22610174, 34131438, 23224876, 19164785, 21858195
- NAT10: ExTRI2; PMID 36939377
- NPPB (natriuretic peptide B): ExTRI2, TRRUST, SIGNOR (3 up, 0 down); PMID 15837525, 21900689, 37551283, 10587524
- SLC25A1: ExTRI2 (2 up, 0 down); PMID 34831186, 34122722
- GPLD1: ExTRI2; PMID 19478552
- GYS1: ExTRI2 (2 up, 0 down); PMID 37660913
- CDK2: ExTRI2 (7 up, 1 down); PMID 21769424, 30289175, 28127258, 18160626, 36283853, 18336468
- NPPA: ExTRI2; PMID 29352508
- MIR425: ExTRI2 (7 up, 0 down); PMID 26892417, 24571667, 25154996
- TARDBP: ExTRI2; PMID 35713704
- RHOA: ExTRI2 (9 up, 0 down); PMID 19602845, 20006706, 29377108, 30848088, 16402387, 29091886, 20410611, 29390073
- NEK2: ExTRI2; PMID 35031599
- HK3: ExTRI2; PMID 33980323
- IGKV1-27: ExTRI2 (33 up, 8 down); PMID 20478269, 21531730, 17962196, 23041311, 14993282, 11677236, 29099284, 16474161 and 36 more
- TRIM38: ExTRI2; PMID 22323536
- ADIPOQ: ExTRI2 (6 up, 0 down); PMID 28946816, 29509263, 19109202, 19013780, 26656720, 26687459, 29037210, 20581092
- GRIA1: ExTRI2 (2 up, 0 down); PMID 12460558
- RNF2: ExTRI2; PMID 34120140
- C3: ExTRI2 (3 up, 0 down); PMID 30246940, 32238563, 30525075, 37249005, 25533482
- HMOX1: ExTRI2, TRRUST, NTNU Curated (94 up, 22 down); PMID 8016102, 19752329, 22488045, 20430013, 27185786, 16181106, 10731581, 25605059 and 89 more
- ATF2: ExTRI2 (2 up, 0 down); PMID 18752500, 30763583
- ABCG2: ExTRI2, TRRUST (21 up, 2 down); PMID 10342828, 27264047, 29274627, 20705611, 33773562, 20600004, 23381786, 25139413 and 9 more
- TMEM63C: ExTRI2 (2 up, 0 down); PMID 32750436
- MUC5B: ExTRI2, TRRUST, NTNU Curated (18 up, 1 down); PMID 20935193, 24885580, 32724493, 30857636, 26057585, 18091336, 36615255, 26010124 and 2 more
- BSG: ExTRI2 (15 up, 0 down); PMID 29154780, 20451562, 16002723, 22140092, 20810913, 34440867, 21327328, 28261097 and 3 more
- LCP1: ExTRI2; PMID 34127536
- SUSD2: ExTRI2; PMID 25280001
- TP53: ExTRI2, TRRUST, TFactS, DoRothEA_A (21 up, 9 down); PMID 10348347, 11032029, 15155458, 30537127, 11783085, 8051093, 9528861, 11368442 and 17 more
- TNF: ExTRI2, TRRUST, TFactS, IntAct, CytReg, NTNU Curated, DoRothEA_A (1220 up, 88 down); PMID 10079106, 10748079, 11749970, 12058956, 12686724, 15013838, 16707469, 16916598 and 1376 more
- SERPINE2: ExTRI2 (3 up, 0 down); PMID 16697375
- AKT3: ExTRI2; PMID 31383783
- TRIM37 (tripartite motif containing 37): ExTRI2 (3 up, 0 down); PMID 32916597, 24357726, 35950370
- SIRPA: ExTRI2 (2 up, 0 down); PMID 23515050, 30843336
- HSPA4: ExTRI2 (5 up, 4 down); PMID 28450725, 36264363, 15996687, 16998809, 15922746, 14502236, 27460076, 32308041
- SOCS3: ExTRI2, TRRUST, NTNU Curated, DoRothEA_A (19 up, 7 down); PMID 23335796, 23386688, 27057692, 18989459, 30093408, 27286706, 36930690, 25642823 and 12 more
- SLC39A8: ExTRI2 (8 up, 0 down); PMID 22345571, 23403290, 34822840, 36328539, 28056086, 21462110
- INPP5F: ExTRI2; PMID 26908121
- FOS: ExTRI2, NTNU Curated (37 up, 0 down); PMID 15155743, 15314185, 24386331, 34452995, 23553791, 34089814, 34566650, 35453507 and 40 more
- NKX3-1: ExTRI2; PMID 26046794, 20388792
- TRAF3IP2: ExTRI2; PMID 12706892, 15851657
- RGS16: ExTRI2; PMID 20139273
- CX3CL1 (C-X3-C motif chemokine ligand 1): ExTRI2, CytReg, GEREDB (41 up, 1 down); PMID 18436581, 25040843, 18230685, 25494456, 12631113, 23026294, 15111313, 14514721 and 23 more
- MMRN1: ExTRI2; PMID 34152691
- CXCL13 (C-X-C motif chemokine ligand 13): ExTRI2 (3 up, 0 down); PMID 17277132, 30553016
- TRPC1: ExTRI2, TRRUST (14 up, 0 down); PMID 16709572, 28583863, 29150520, 12855710, 17289052, 21546578, 19394384
- ICOSLG: ExTRI2 (5 up, 0 down); PMID 33051240, 10549624, 15864782, 21768353, 34185422
- BDNF: ExTRI2, HTRI (28 up, 5 down); PMID 18226221, 17727632, 18445478, 28615695, 29844123, 28771341, 16337157, 19735291 and 24 more
- TAT: ExTRI2 (2 up, 0 down); PMID 28261165, 17376917
- LYZ: ExTRI2 (3 up, 0 down); PMID 22724024, 23355332
- FUT1: ExTRI2; PMID 21365246
- PARP1: ExTRI2 (10 up, 0 down); PMID 27791122, 20035051, 23652727, 30559256, 36414111, 35791892, 35049931, 22567084 and 3 more
- CCL7: ExTRI2 (8 up, 1 down); PMID 18418217, 23374966, 12854631, 35470579, 18603409, 33889575
- USP14: ExTRI2 (2 up, 0 down); PMID 30550885, 31676235
- NPC2: ExTRI2 (2 up, 0 down); PMID 30091016
- HBEGF: ExTRI2, TRRUST (6 up, 0 down); PMID 22641673, 17001310, 34022175, 7713868
- MIR1269B: ExTRI2 (2 up, 0 down); PMID 27349221
- LCN2: ExTRI2, TRRUST (63 up, 2 down); PMID 15536164, 19707556, 20220144, 24391115, 27222093, 29861174, 19951994, 30856602 and 40 more
- RASAL2: ExTRI2; PMID 35134322
- TTR: ExTRI2; PMID 32950104
- SELE: ExTRI2, HTRI, TRRUST, TFactS, NTNU Curated, DoRothEA_A (18 up, 1 down); PMID 12408953, 10946302, 12885753, 19422386, 11827962, 23042817, 8878392, 32007256 and 16 more
- NKX2-1: ExTRI2; PMID 30186235
- WNT2: ExTRI2; PMID 37528793
- SERPINH1: ExTRI2; PMID 32645972
- GTF2B: TRRUST; PMID 7706261
- MDM2 (MDM2 proto-oncogene): ExTRI2 (2 up, 0 down); PMID 28418896, 29706626
- PPP1R13L: ExTRI2 (3 up, 0 down); PMID 20600029
- TIFA: ExTRI2; PMID 38099344
- IRAK3: ExTRI2; PMID 25585690
- RPS6KA2: ExTRI2; PMID 20065107
- F7: ExTRI2; PMID 12697128
- RORC: ExTRI2; PMID 29687949, 22006976
- MX1: ExTRI2 (5 up, 0 down); PMID 31520792, 22940568, 26906558, 32043302
- TF: TRRUST; PMID 12744731, 22119392
- STAT6: ExTRI2; PMID 14530343, 19665768
- CCN4: ExTRI2; PMID 29689497
- BEX2: ExTRI2 (2 up, 0 down); PMID 20482821
- HNF1A: ExTRI2; PMID 35804081
- DEFB124 (defensin beta 124): ExTRI2, GOA (3 up, 0 down); PMID 24955228
- FUT6: ExTRI2 (2 up, 0 down); PMID 28973293
- NDRG2: ExTRI2 (2 up, 1 down); PMID 22138128, 31295529, 25823664
- EFNA1: ExTRI2 (2 up, 0 down); PMID 12213581, 11278471
- CITED2: ExTRI2; PMID 21098220
- FZD1: ExTRI2; PMID 28276104, 20667980
- HAVCR2: ExTRI2; PMID 31109341
- VEGFC: ExTRI2 (36 up, 2 down); PMID 12471041, 27713159, 28188790, 14966375, 29844685, 23784694, 28804546, 26001393 and 24 more
- PLCB2 (phospholipase C beta 2): ExTRI2; PMID 27465150
- TYMP: ExTRI2 (4 up, 0 down); PMID 20214978, 14573775
- F11R: ExTRI2 (2 up, 0 down); PMID 31004933
- MIR181D: ExTRI2 (2 up, 0 down); PMID 33842368
- BCL2L11: ExTRI2, TRRUST, NTNU Curated (8 up, 9 down); PMID 18223231, 23874387, 32268166, 17167080, 21368872, 19094066, 19607980, 36451049 and 3 more
- ORAI1 (ORAI calcium release-activated calcium modulator 1): ExTRI2 (19 up, 0 down); PMID 23846758, 30453283, 22110130, 29807219, 22031864, 22682960, 25849886, 30504710 and 5 more
- THOC1: ExTRI2; PMID 22952718
- CSH1: ExTRI2; PMID 25150190
- FOXD1: ExTRI2; PMID 30792394
- SLFN11: ExTRI2; PMID 37215993
- IER3IP1: ExTRI2; PMID 19885854
- KITLG: ExTRI2, CytReg (6 up, 3 down); PMID 14563684, 23861869, 30841931, 19197368, 29694505, 14662725
- NOD2: ExTRI2 (20 up, 0 down); PMID 20436512, 12194982, 25917637, 18092345, 35652821, 16757890, 25705128, 19260860 and 8 more
- ITGB4: ExTRI2 (2 up, 0 down); PMID 36329801, 30069025
- PTK2B: ExTRI2; PMID 21343351
- TFEC: ExTRI2; PMID 15908341
- CTSS: ExTRI2 (3 up, 0 down); PMID 36982499, 34208434
- AGPS: ExTRI2; PMID 29805677
- PRKAB1: ExTRI2; PMID 20077420
- HSD3B2: ExTRI2; PMID 31992765
- NUAK2: ExTRI2; PMID 15345718
- S100A11: ExTRI2 (3 up, 1 down); PMID 37879212, 31430050, 30662594, 37655336
- CCL23: ExTRI2; PMID 17368823
- SNORD14A: ExTRI2; PMID 34549982
- TFAM: ExTRI2; PMID 20587593
- KRT7: ExTRI2 (3 up, 0 down); PMID 31910722, 37954148, 26566868
- CCL3: ExTRI2, TRRUST, TFactS, CytReg, DoRothEA_A (43 up, 3 down); PMID 16982926, 11342414, 17707233, 11716760, 23233369, 31260942, 15842806, 24989845 and 41 more
- RUNX3: ExTRI2 (3 up, 0 down); PMID 27793801, 26643317
- AQP9: ExTRI2 (2 up, 0 down); PMID 26119880
- RAB27A: ExTRI2; PMID 27556511
- IL22: ExTRI2; PMID 28842466, 33178223
- AANAT: ExTRI2 (3 up, 1 down); PMID 26887983, 23284853, 22654792
- PCDH7 (protocadherin 7): ExTRI2; PMID 12221085
- FOXC1: ExTRI2 (3 up, 0 down); PMID 28629477, 22249250
- TMPRSS2: ExTRI2 (2 up, 0 down); PMID 24466341, 28968951
- MIR210: ExTRI2 (11 up, 0 down); PMID 37047592, 38175202, 24446066, 23579275, 25341039, 27983913
- BIRC7: ExTRI2; PMID 27448305, 24925528, 28617432, 27357419, 26286834
- ASB2: ExTRI2; PMID 34763718
- AKIP1: ExTRI2; PMID 23604637
- GH1: ExTRI2 (2 up, 0 down); PMID 8515075, 8482532, 1732723, 8496601
- SERPINB3: ExTRI2 (3 up, 0 down); PMID 33110054, 37503556
- TGFB1I1: ExTRI2; PMID 31797546
- HSPA1A (heat shock protein family A (Hsp70) member 1A): ExTRI2, Pavlidis2021 (11 up, 0 down); PMID 24041570, 20643136, 15231513, 21757701, 30981428, 15810080, 33658823, 16806727 and 1 more
- LOX: ExTRI2 (5 up, 3 down); PMID 17201169, 26646068, 28878297, 19583806, 32446381, 19926394
- TICAM2 (TIR domain containing adaptor molecule 2): ExTRI2 (2 up, 1 down); PMID 25941940, 24357726, 19723087, 33194960
- COPS5: ExTRI2; PMID 27960080
- MSLN: ExTRI2; PMID 2175907
- ELOVL2: ExTRI2; PMID 37920878
- SERPINB1: ExTRI2, TRRUST (4 up, 0 down); PMID 10861849
- SLC51A: ExTRI2; PMID 26867564
- CALM3: ExTRI2 (6 up, 0 down); PMID 16249517, 20164172, 7513430, 33710297, 17657162, 30388208
- TAC4: ExTRI2; PMID 19081134
- DAPK3: ExTRI2; PMID 34822840
- F2RL1: ExTRI2; PMID 21871560
- LGR5: ExTRI2; PMID 25915847
- PMAIP1: ExTRI2 (5 up, 0 down); PMID 17167080, 19094066, 19607980, 21737676, 26375985
- PEA15: ExTRI2; PMID 11279141
- YY1: ExTRI2, TRRUST, TFactS, NTNU Curated (16 up, 4 down); PMID 16784892, 17438126, 21169469, 23246440, 26292095, 23874387, 24469401, 34061447 and 14 more
- KLF7 (KLF transcription factor 7): ExTRI2 (2 up, 0 down); PMID 35443706
- TLR3: ExTRI2, TRRUST (12 up, 4 down); PMID 20658750, 16423052, 21498625, 21745758, 21169414, 30341420, 23151948, 28198368 and 9 more
- HRH1 (histamine receptor H1): ExTRI2; PMID 15576632
- NUP62: ExTRI2 (7 up, 0 down); PMID 28082672, 36581625, 27308507, 22264792, 28574503, 34488443, 9762895, 17395976 and 2 more
- CLDN2: ExTRI2 (7 up, 1 down); PMID 28057758, 30289450, 29597147, 28608828, 28073341
- DLGAP5: ExTRI2; PMID 21549688
- ADAMTS13: NTNU Curated (2 up, 0 down); PMID 23212617
- POSTN: ExTRI2 (3 up, 1 down); PMID 27920156, 32344006, 36610396
- MAPK15: ExTRI2; PMID 36425765
- PGF: ExTRI2, GEREDB (5 up, 0 down); PMID 16164411, 18258238, 26167115, 23872401, 21264946, 32878300
- CCN2: ExTRI2, HTRI, NTNU Curated (19 up, 8 down); PMID 20018891, 19385047, 20409024, 28798388, 20810452, 17965732, 19457704, 18037917 and 14 more
- MSX2 (msh homeobox 2): ExTRI2; PMID 26625143
- SPSB1: ExTRI2; PMID 37209006
- CEBPA: ExTRI2 (2 up, 1 down); PMID 19027873, 32664684, 34658787, 31837323, 36463340, 12736252, 33093650, 19454717
- CD14: ExTRI2 (9 up, 0 down); PMID 18180316, 34829669, 20092898, 23152895, 18703421, 11460313, 12482856, 25481858
- ANXA1 (annexin A1): ExTRI2 (3 up, 1 down); PMID 22613333, 28285358, 29705927, 18684973
- SRSF3: ExTRI2; PMID 32999004
- BAALC: ExTRI2; PMID 24736457
- HLA-DRB1: NTNU Curated; PMID 15964798
- SAA2: ExTRI2, TRRUST, TFactS, GEREDB, DoRothEA_A (6 up, 0 down); PMID 8244997, 9570146, 18175929, 15812237, 20040578
- SSR4: ExTRI2; PMID 29908722
- SOST: ExTRI2 (6 up, 0 down); PMID 24446199, 30735798, 29377313
- MIR204: ExTRI2; PMID 30944169
- BMP6: ExTRI2; PMID 24518599
- IGF2: ExTRI2 (4 up, 2 down); PMID 27546618, 30375448, 26837769, 24558376, 26635522, 29858072
- LINC-ROR: ExTRI2; PMID 36155216
- UGDH: ExTRI2; PMID 34942055
- GSS: ExTRI2 (4 up, 0 down); PMID 22075492, 30326393, 23318928, 22244891
- TREX1: ExTRI2; PMID 24598055
- NOTCH3: ExTRI2 (2 up, 0 down); PMID 29751972
- TINF2: ExTRI2 (2 up, 0 down); PMID 21731707
- ACOD1: ExTRI2 (3 up, 0 down); PMID 35586249, 32601305, 37115931
- TXK (TXK tyrosine kinase): ExTRI2 (3 up, 0 down); PMID 33989707, 10574981, 33137650
- FTO: ExTRI2; PMID 31239444
- EGR2: ExTRI2 (5 up, 0 down); PMID 25553923, 26635523, 23485457, 33011290
- MAP2K4: ExTRI2; PMID 23554896
- AR: ExTRI2, TRRUST, TFactS, GEREDB, DoRothEA_A (23 up, 7 down); PMID 14715080, 15517885, 16619263, 14576180, 26152187, 19628766, 17975021, 12706288 and 22 more
- LGI3: ExTRI2; PMID 31627033, 25648289
- AIF1: ExTRI2 (4 up, 0 down); PMID 21479220, 31461951, 29361881
- VTN: ExTRI2; PMID 36634744, 32429996
- CD58: ExTRI2, TRRUST, DoRothEA_A (2 up, 0 down); PMID 9733827, 35625673
- MAP1LC3A: ExTRI2 (2 up, 0 down); PMID 25239807, 19646415
- ASPH: ExTRI2; PMID 15798210
- TREM1: ExTRI2, NTNU Curated (2 up, 0 down); PMID 22890222, 34887856, 28181540
- EGFR (epidermal growth factor receptor): ExTRI2, TRRUST, TFactS, DoRothEA_A (26 up, 0 down); PMID 17881446, 12469217, 27573547, 20410275, 32881844, 26895469, 31841993, 15115657 and 21 more
- MET: ExTRI2, SIGNOR (5 up, 0 down); PMID 19530226, 33989707, 12145210, 26108200, 16687076
- ATG5: ExTRI2 (2 up, 0 down); PMID 34658787, 32666312, 29852453, 31837323, 33093650, 34410580
- TJP1: ExTRI2 (12 up, 7 down); PMID 33324396, 14766535, 29635128, 34572450, 34085161, 34224803, 37614234, 26933138 and 13 more
- RNASE3: ExTRI2; PMID 17332440
- AGT: ExTRI2, TRRUST, NTNU Curated, DoRothEA_A (21 up, 0 down); PMID 10628750, 8613256, 8833654, 16037294, 23407882, 21282554, 19193728, 2174352 and 10 more
- PODXL: ExTRI2; PMID 35930100
- CD209: ExTRI2; PMID 22675249, 12957386, 27792919
- HSPG2: ExTRI2 (2 up, 0 down); PMID 24700612, 27603157
- RRAS: ExTRI2; PMID 11279141
- CCNE1: ExTRI2, NTNU Curated (3 up, 1 down); PMID 20385564, 25289861, 25732226, 29044221
- MIR487A: ExTRI2; PMID 27019625
- SFRP2 (secreted frizzled related protein 2): ExTRI2; PMID 26751775, 27110300
- CAPN6: ExTRI2; PMID 37243758
- IL12B: ExTRI2, TRRUST, TFactS, CytReg, NTNU Curated, DoRothEA_A (86 up, 32 down); PMID 14688340, 18690006, 10657616, 15270850, 14976188, 9808189, 20876114, 24012417 and 96 more
- IL27 (interleukin 27): ExTRI2, CytReg (4 up, 0 down); PMID 17985330, 20435892, 21044121, 29358273, 30421605, 19426678
- IFNA4: ExTRI2 (2 up, 0 down); PMID 9446577
- HLA-DRB4: ExTRI2 (2 up, 0 down); PMID 17143496, 27110557
- MYC (MYC proto-oncogene, bHLH transcription factor): ExTRI2, TRRUST, TFactS, NTNU Curated, DoRothEA_A (98 up, 14 down); PMID 17018379, 18566231, 11114727, 12894581, 17673602, 17944672, 18184402, 19469019 and 169 more
- FOXP3: ExTRI2, TRRUST, IntAct, NTNU Curated (40 up, 10 down); PMID 20462637, 23178569, 20064450, 21268019, 21508258, 19701891, 22576743, 20064449 and 29 more
- SRF: ExTRI2; PMID 8670842, 10085083
- TERT (telomerase reverse transcriptase): ExTRI2, TRRUST, TFactS (15 up, 1 down); PMID 18541630, 26389665, 21236599, 26588470, 21106948, 23379415, 35385822, 10970902 and 4 more
- AREG: ExTRI2, TFactS; PMID 22451941, 24196392
- ANGPT2: ExTRI2 (2 up, 0 down); PMID 10708557, 25779598, 37475697, 36184060
- CYCS: ExTRI2 (2 up, 0 down); PMID 28276104, 15326191, 30765600, 27084536
- TXN: ExTRI2 (3 up, 2 down); PMID 10516220, 15581626
- CCNB2: ExTRI2; PMID 17452529, 28969015
- PCNA: ExTRI2 (5 up, 1 down); PMID 24133577, 26310932, 30074282, 19724678, 23559092, 26987391, 24522113, 26667450 and 3 more
- CD59 (CD59 molecule (CD59 blood group)): ExTRI2 (5 up, 0 down); PMID 24338025, 34956875, 26204229
- ARL2BP: ExTRI2 (3 up, 0 down); PMID 27147748
- ROS1: ExTRI2; PMID 34503110
- PLK3: ExTRI2 (2 up, 0 down); PMID 15671037
- MT3: ExTRI2; PMID 12673201
- IFNG-AS1: ExTRI2; PMID 25225667
- CIITA: ExTRI2 (2 up, 0 down); PMID 21481937, 11675374, 21216962
- PTGS2: ExTRI2, TRRUST, TFactS, GEREDB, NTNU Curated, Pavlidis2021, DoRothEA_A (1363 up, 90 down); PMID 10827178, 12471036, 15368354, 15387324, 15547942, 15555528, 15997464, 16624933 and 1344 more
- BRD4: ExTRI2 (4 up, 1 down); PMID 35002741, 32527308, 30321559, 30300821, 29415456, 27793799
- MIR378A: ExTRI2; PMID 35257359
- GLI4: ExTRI2; PMID 35838496
- PLCD1: ExTRI2 (2 up, 0 down); PMID 14550290
- LRG1 (leucine rich alpha-2-glycoprotein 1): ExTRI2; PMID 28358372
- GATA3: ExTRI2, TRRUST, DoRothEA_A (10 up, 0 down); PMID 20660789, 20937549, 11135577, 32461377, 28842936, 19686049, 23184953, 15039422 and 3 more
- TG: ExTRI2 (2 up, 0 down); PMID 30186235, 29407436
- UBD: ExTRI2 (5 up, 0 down); PMID 31759325, 27354218, 32630199
- TNFSF15: ExTRI2, CytReg (8 up, 1 down); PMID 15702971, 19815424, 19251437, 27492902, 23642711, 19839006, 28187446, 32114412
- EPAS1: ExTRI2, TRRUST, DoRothEA_A (5 up, 0 down); PMID 20495570, 34342085, 27373423
- UST: ExTRI2; PMID 22135748
- FABP6: ExTRI2; PMID 17909007
- RNF31: ExTRI2 (2 up, 0 down); PMID 32123171, 20614026, 24634492
- MKI67: ExTRI2; PMID 31671754
- AXL: ExTRI2; PMID 17440102
- ADH5: ExTRI2 (2 up, 0 down); PMID 24654711
- LTA: ExTRI2 (12 up, 0 down); PMID 20181891, 9541585, 2104232, 22354988, 19003818, 30696620, 15955450, 1738191 and 6 more
- RBM3: ExTRI2 (5 up, 0 down); PMID 29388696, 32972335, 36149580
- EGLN1: ExTRI2; PMID 25635047
- TLL1: ExTRI2; PMID 20658214
- BPIFA1: ExTRI2 (4 up, 1 down); PMID 23285237, 21054862
- COL11A2: ExTRI2 (3 up, 1 down); PMID 31703572, 22129539, 28108625, 27470347
- AQP4: ExTRI2 (3 up, 0 down); PMID 35260880, 20132469
- HRAS: ExTRI2; PMID 1598201, 8406494, 29858072
- PI3: ExTRI2 (3 up, 0 down); PMID 11472979, 33762327
- ALPL: ExTRI2; PMID 27441657
- F2 (coagulation factor II, thrombin): ExTRI2; PMID 15555528
- TRPM7 (transient receptor potential cation channel subfamily M member 7): ExTRI2; PMID 31444399
- SFTPB: ExTRI2; PMID 11053014
- LEF1: ExTRI2 (5 up, 0 down); PMID 17445771, 22436613, 20018240
- POLB: ExTRI2 (2 up, 0 down); PMID 19491276
- MAP3K11: ExTRI2; PMID 11494144
- TLR7: ExTRI2, TRRUST (5 up, 0 down); PMID 16423052, 20658750, 19426145, 29872132, 32009304, 33577041
- ANG (angiogenin): ExTRI2; PMID 26823555
- PTPN2: ExTRI2; PMID 21115548
- POU1F1: ExTRI2 (2 up, 0 down); PMID 35443182, 38169564
- ADM: ExTRI2; PMID 16533170
- TWIST2: ExTRI2; PMID 28270406
- GLRX: ExTRI2; PMID 27224303
- CUL7: ExTRI2; PMID 32252802
- PLA2G5: ExTRI2; PMID 31707382
- CPB2: ExTRI2; PMID 22217421
- IL31: ExTRI2, CytReg (4 up, 1 down); PMID 25595785, 24943220, 32197229, 30423602, 30987029
- HSPA2 (heat shock protein family A (Hsp70) member 2): ExTRI2; PMID 20643136
- HLA-B: ExTRI2; PMID 9725221
- CCL20: ExTRI2, TRRUST, TFactS, CytReg, DoRothEA_A (115 up, 0 down); PMID 11749970, 22240809, 19303953, 21852561, 11581170, 22319003, 21825016, 19710093 and 87 more
- SPTLC2: ExTRI2 (2 up, 0 down); PMID 21167294
- SMAD3: ExTRI2 (2 up, 0 down); PMID 23322721, 20520770
- ATM: ExTRI2 (4 up, 1 down); PMID 19502793, 22096476, 25661319, 29678153, 21908405
- LRWD1: ExTRI2; PMID 23275029, 33913480
- PROKR2: ExTRI2 (2 up, 0 down); PMID 21224062
- TRIM59: ExTRI2; PMID 30932261
- IDO1: ExTRI2 (46 up, 5 down); PMID 19693771, 35174623, 17483297, 25063873, 28077028, 32606966, 24696473, 25003339 and 32 more
- ANXA5: ExTRI2; PMID 29520611
- PAWR: ExTRI2 (2 up, 0 down); PMID 20186924, 24503536
- TNFRSF13C: ExTRI2, TRRUST (10 up, 0 down); PMID 20025535, 21515993, 20230666, 21607696, 21915344, 21744373, 23374270, 34159680
- ZBP1: ExTRI2; PMID 26648291
- SPATA19: ExTRI2; PMID 15139970
- HGF: ExTRI2 (8 up, 2 down); PMID 24569592, 29844123, 18937212, 33834669, 25906153, 16497877, 18234850, 11112425 and 4 more
- DYRK1A: ExTRI2; PMID 35917097
- AMH: ExTRI2, TRRUST, DoRothEA_A (4 up, 1 down); PMID 15383177, 12917325, 21693691
- P4HA2: ExTRI2; PMID 31278071
- STAB2: ExTRI2 (2 up, 0 down); PMID 23530033, 28486620
- COX4I1: ExTRI2; PMID 29500959
- TGFB1 (transforming growth factor beta 1): ExTRI2, CytReg, NTNU Curated (92 up, 11 down); PMID 16365456, 23195252, 28148567, 15051419, 31391207, 15925386, 23266891, 29253845 and 89 more
- AGER: ExTRI2, TRRUST, DoRothEA_A (40 up, 0 down); PMID 18622638, 19616578, 31629469, 21126167, 25832424, 26768594, 15893388, 15878629 and 27 more
- OXSR1: ExTRI2; PMID 35751788
- SYTL4: ExTRI2 (2 up, 0 down); PMID 31930596
- MIR221: ExTRI2 (3 up, 0 down); PMID 27837435, 27904678, 32809970, 28936555
- CDA: ExTRI2; PMID 34458141
- CCR1: ExTRI2 (3 up, 0 down); PMID 11967342, 17546589, 14764702
